Organism: Homo sapiens
EC: 2.8.2.2

## Function
Sulfotransferase that utilizes 3'-phospho-5'-adenylyl sulfate (PAPS) as sulfonate donor to catalyze the sulfate conjugation of many hormones, neurotransmitters, drugs and xenobiotic compounds. Sulfonation increases the water solubility of most compounds, and therefore their renal excretion, but it can also result in bioactivation to form active metabolites. Sulfates hydroxysteroids like DHEA. Isoform 1 preferentially sulfonates cholesterol, and isoform 2 avidly sulfonates pregnenolone but not cholesterol.

## Reactions catalysed
Phosphoadenosine phosphosulfate + Dehydroepiandrosterone => Adenosine 3',5'-diphosphate + Dehydroepiandrosterone sulfate
Phosphoadenosine phosphosulfate + Propyl alcohol => Adenosine 3',5'-diphosphate + Propyl sulfate

Enzyme or complex: Sulfotransferase family cytosolic 2B member 1 (SULT2B1, UniProt O00204)